FSTL1: pathway-derived functional interactions
Reactome functional interaction network. Organism: Homo sapiens.

- FSTL1 acts on and is acted on by [activation, catalysis, same complex, shared input] FAM20C.
- FSTL1 is acted on by [activation] FAM20A.
- FSTL1 is functionally linked, without direction, to [same complex, shared input] BMP2.